Organism: Homo sapiens

Regulation collected from pathway and interaction resources:
DKK1 (Dickkopf-related protein 1) inhibits [this gene product] [ACSN, CellChatDB-cofactors; PMID 11448771, 17804805, 22807036]
CREB1 (Cyclic AMP-responsive element-binding protein 1) activates [this gene product] [SPIKE; PMID 20864035]
Signalling regulators without a cited paper, each inhibits [this gene product]: CER1, SFRP1, SFRP2, SFRP4, SFRP5, WIF1 [CellChatDB-cofactors, CellPhoneDB, Wang]; DKK2, DKK4, DRAXIN, IGFBP4, NOTUM, SERPINF1, SOST, SOSTDC1 [CellChatDB-cofactors]; FRZB [CellChatDB-cofactors, CellPhoneDB]
Signalling regulators without a cited paper, each activates [this gene product]: GLI1, GLI2, GLI3 [Wang]; PORCN [CellChatDB-cofactors, Wang]; RSPO1, RSPO2, RSPO3, RSPO4 [CellChatDB-cofactors]
AR (Androgen receptor) regulates transcription of [this gene product] [HTRIdb; PMID 20610535]
GLI2 (Transcription activator GLI2) induces transcription of [this gene product] [KEGG, TRRUST, DoRothEA confidence A; PMID 19360354]
hsa-miR-324-3p targets the mRNA of [this gene product] [miRTarBase; PMID 23583221, 28053597]
hsa-miR-145 targets the mRNA of [this gene product] [miRTarBase; PMID 31933762]
hsa-miR-4784 targets the mRNA of [this gene product] [miRTarBase; PMID 36980789]

Intercellular roles and location: ecm, extracellular, intracellular, ligand, secreted, transmembrane, transmembrane predicted

Target: WNT2B
Identifier: Q93097
Protein name: Protein Wnt-2b